protein downstream neighbor of Son
KEGG ortholog K22422
Symbol: DONSON

## Diseases
  Meier-Gorlin syndrome (H01889)
  Microcephaly syndrome (H02132)

## Functional classification
  KEGG Orthology (KO) > Brite Hierarchies > Protein families: genetic information processing > DNA repair and recombination proteins
  DNA repair and recombination proteins > Eukaryotic type > Check point factors > Other check point factors

## Genes in model organisms
  Homo sapiens (human): DONSON
  Mus musculus (house mouse): Donson
  Drosophila melanogaster (fruit fly): hd
  Caenorhabditis elegans (nematode): dnsn-1
  Arabidopsis thaliana (thale cress): AT3G54750
  Rattus norvegicus (rat): Donson
  Oryza sativa japonica (Japanese rice): 4352823

## References
  Reynolds JJ et al. Mutations in DONSON disrupt replication fork stability and cause microcephalic dwarfism. Nat Genet 49:537-549 (2017) doi:10.1038/ng.3790
  Slavov D et al. Criteria for gene identification and features of genome organization: analysis of 6.5 Mb of DNA sequence from human chromosome 21. Gene 247:215-32 (2000) doi:10.1016/S0378-1119(00)00089-5
